Relations of Homo sapiens SMO in Comparative Toxicogenomics Database, through Pathway Commons
Gene-to-gene relations here were derived automatically, often by joining two papers through a shared chemical. They need not mean that one gene acts on the other.

SMO has its expression controlled by AGT; MEG3 [PMID 34608745]; NOG [PMID 27188386]; SHH [PMID 33070227].
SMO is affected by 5-fluorouracil [PMID 18776995, 25190613]; Arsenic Trioxide [PMID 24859340]; CGP 52608 [PMID 28238834]; Cyclopamine [PMID 26710974]; N(alpha)-methyl-L-tryptophan [PMID 31054353]; Resveratrol [PMID 22301921, 22397755, 25190613]; Salinomycin [PMID 25499043, 30273566]; Zinc deficiency [PMID 19071009]; androgen [PMID 26710974]; benzo[a]pyrene [PMID 26238291, 27901495]; bisphenol A [PMID 30903817]; cadmium atom [PMID 35301059]; cannabidiol [PMID 33244087]; captopril [PMID 31181250]; carboplatin [PMID 25605917]; cisplatin [PMID 27392435, 31612257]; copper(II) sulfate [PMID 19549813]; dexamethasone [PMID 25047013]; disodium selenite [PMID 18175754]; dorsomorphin [PMID 27188386]; doxorubicin [PMID 29803840]; gemcitabine [PMID 25605917]; goralatide [PMID 31181250]; hydralazine [PMID 17183730]; leflunomide [PMID 28988120].
SMO is affected by menadione [PMID 20044591]; mono(2-ethylhexyl) phthalate [PMID 26710974]; phenobarbital [PMID 19159669]; potassium chromate [PMID 22714537]; quercetin [PMID 33070227]; silver molecular entity [PMID 29703973]; sunitinib [PMID 25605917, 31533062]; temozolomide [PMID 31758290]; valproic acid [PMID 15901671, 17183730, 23179753, 25979313, 26272509, 27188386 and 2 more].
SMO is in a complex with RORA.